Organism: Homo sapiens

Receptors in cell-cell communication lists:
1. SELE (E-selectin): listed by ConnectomeDB2025, ICELLNET v2, NicheNet v2, connectomeDB2020; Cell adhesion; plasma membrane ligand; PMID 29777742

Ligand: ANPEP
Protein name: Aminopeptidase N